Drug: Benzatropine (INN)
KEGG drug D07511
Also called: Benztropine

Properties
* Formula: C21H25NO
* Exact mass: 307.1936
* Mol weight: 307.43

Efficacy
* Antiparkinsonian, Muscarinic acetylcholine receptor antagonist

Pathways of the targets
* Neuroactive ligand-receptor interaction (hsa04080)
* Cholinergic synapse (hsa04725)

Class
* Neuropsychiatric agent
* DG01491  Muscarinic cholinergic receptor antagonist
* DG01745  Anticholinergic antiparkinson agent

Classification
* Anatomical Therapeutic Chemical (ATC) classification > N NERVOUS SYSTEM > N04 ANTI-PARKINSON DRUGS > N04A ANTICHOLINERGIC AGENTS > N04AC Ethers of tropine or tropine derivatives > N04AC01 Benzatropine
* Drug groups > Neuropsychiatric agent > DG01491  Muscarinic cholinergic receptor antagonist > DG01745  Anticholinergic antiparkinson agent > DG00859  Benzatropine
* Target-based classification of drugs > G Protein-coupled receptors > Rhodopsin family > Acetylcholine (muscarinic) > CHRM

Comment
* Tropane derivative
* Same as: C06846
* ATC code: N04AC01
* Chemical structure group: DG00859
* Product (DG00859): D00778<US>

Cross-references
* CAS: 86-13-5
* PubChem: 51091834
* PDB-CCD: CXQ[PDBj]
* LigandBox: D07511
* NIKKAJI: J232.148C J4.933F
